arginine and proline in an organism that the file does not name
Subsystem of OptFlux repository model iSR432, a genome-scale metabolic model of an organism that the file does not name. It holds 10 reactions.

- N2-Acetyl-L-ornithine + 2-Oxoglutarate <-> N-Acetyl-L-glutamate 5-semialdehyde + glu-L in the cytosol. acetylornithinetransaminase (EC 2.6.1.11), no gene assigned.
- N-Acetyl-L-glutamate 5-semialdehyde + NADP+ + Phosphate <-> N-Acetyl-L-glutamyl 5-phosphate + H+ + NADPH in the cytosol. N-acetyl-g-glutamyl-phosphatereductase (EC 1.2.1.38), no gene assigned.
- N2-Acetyl-L-ornithine + glu-L <-> N-Acetyl-L-glutamate + Ornithine in the cytosol. ornithinetransacetylase (EC 2.3.1.35), no gene assigned.
- N-Acetyl-L-glutamate + ATP C10H12N5O13P3 -> N-Acetyl-L-glutamyl 5-phosphate + ADP C10H12N5O10P2 in the cytosol. acetylglutamatekinase (EC 2.7.2.8), no gene assigned.
- Carbamoyl phosphate + Ornithine <-> citr-L + H+ + Phosphate in the cytosol. ornithinecarbamoyltransferase (EC 2.1.3.3), no gene assigned.
- asp-L + ATP C10H12N5O13P3 + citr-L <-> AMP C10H12N5O7P + N(omega)-(L-Arginino)succinate + H+ + Diphosphate in the cytosol. argininosuccinatesynthase,reversible (EC 6.3.4.5), no gene assigned.
- N(omega)-(L-Arginino)succinate <-> arg-L + Fumarate in the cytosol. argininosuccinatelyase (EC 4.3.2.1), no gene assigned.
- Acetyl-CoA + glu-L -> N-Acetyl-L-glutamate + CoA + H+ in the cytosol. N-acetylglutamatesynthase (EC 2.3.1.1), no gene assigned.
- 5-Methylthioadenosine + Phosphate -> 5-Methylthio-5-deoxy-D-ribose 1-phosphate + Adenine in the cytosol. _5'-methylthioadenosinephosphorylase (EC 2.4.2.28), no gene assigned.
- 5-Methylthio-5-deoxy-D-ribose 1-phosphate <-> 5-Methylthio-5-deoxy-D-ribulose 1-phosphate in the cytosol. _5-methylthioribose-1-phosphateisomerase (EC 5.3.1.23), no gene assigned.